Furfural: biotransformation pathway (enviPath, EAWAG-BBD)

Furfural is a compound that results from the production of juices and wines and as a byproduct in the degradation of biomass ([http://www.ncbi.nlm.nih.gov/pubmed/12000990|Boopathy, 2002] and [http://www.ncbi.nlm.nih.gov/pubmed/1929367|Rivard, 1991]). Furfural can contaminate the product streams of lignocellulose breakdown in production of sugar from biomass. This contaminant inhibits the fermentation of glucose, and thus prevents efficient formation of the product. Methanococcus sp. B can anaerobically degrade 2-methylfurfural and 5-methylfurfural to furfural and methane ([http://www.ncbi.nlm.nih.gov/pubmed/16535410|Boopathy, 1996]). Understanding biodegradation for this compound is important for remediation of paper mill and oatmeal processing effluents, as well as the development of renewable energy sources ([http://www.ncbi.nlm.nih.gov/pubmed/1929367|Rivard, 1991]). Some methanogenic bacteria can degrade furfural to methane and carbon dioxide. Desulfovibrio sp. F-1 anaerobically degrades furfural to acetate (not shown in pathway) ([http://www.ncbi.nlm.nih.gov/pubmed/16346423|Brune, 1983)]. Furfural can be converted by E. coli LYO1, yeast and methanogens to furfuroyl alcohol, which does not inhibit the production of glucose ([http://www.ncbi.nlm.nih.gov/pubmed/16535618|Belay et al., 1997] and [http://www.ncbi.nlm.nih.gov/pubmed/16111779|Gutierrez et al., 2006]). Oxidation of the alcohol yields furfural. Furfural is also degraded to 2-oxoglutaric acid (alpha keto-glutarate) via an activating CoA ester in Pseudomonas putida Fu1 ([http://www.ncbi.nlm.nih.gov/pubmed/16346423|Brune, 1983] and [http://www.ncbi.nlm.nih.gov/pubmed/1929367|Rivard, 1991]). Pseudomonas putida aerobically degrades furfural to produce 2-oxoglutarate. The aldehyde is oxidized to 2-furoate, and subsequent activation via the attachment of a CoA group results in hydroxylation. Tautomerization followed by a lactone hydrolysis results in 2-oxoglutarate ([http://www.ncbi.nlm.nih.gov/pubmed/2170335|Koenig et. al, 1990]).